Pathway: malonyl-CoA biosynthesis
Organism: Salmonella arizonae (strain ATCC BAA-731 / CDC346-86 / RSK2980)

Class: Lipid metabolism

Sub-pathway: malonyl-CoA from acetyl-CoA
Step 1 of 1: Acetyl-coenzyme A carboxylase carboxyl transferase subunit alpha, gene accA (SARI_02770), UniProt A9MPH6, EC 2.1.3.15
  N(6)-carboxybiotinyl-L-lysyl-[protein] + acetyl-CoA = N(6)-biotinyl-L-lysyl-[protein] + malonyl-CoA [RHEA:54728]
  Location: Cytoplasm
  Function: Component of the acetyl coenzyme A carboxylase (ACC) complex. First, biotin carboxylase catalyzes the carboxylation of biotin on its carrier protein (BCCP) and then the CO(2) group is transferred by the carboxyltransferase to acetyl-CoA to form malonyl-CoA.
  Evidence for the pathway: by sequence model
Step 1 of 1: Acetyl-coenzyme A carboxylase carboxyl transferase subunit beta, gene accD (SARI_00533), UniProt A9MJ59, EC 2.1.3.15
  N(6)-carboxybiotinyl-L-lysyl-[protein] + acetyl-CoA = N(6)-biotinyl-L-lysyl-[protein] + malonyl-CoA [RHEA:54728]
  Cofactors: Zn(2+)
  Location: Cytoplasm
  Evidence for the pathway: by sequence model
